Reaction: R.g.-Keto III = R.g.-Keto I
Not balanced or not checked.
Compounds:
- R.g.-Keto III (MNXM12850; chebi:80415), C42H60O4, charge 0, SMILES COC(C)(C)CCC(=O)/C(C)=C/C=C/C(C)=C/C=C/C(C)=C/C=C/C=C(C)/C=C/C=C(C)/C=C/C=C(\C)C(=O)CCC(C)(C)OC
- R.g.-Keto I (MNXM5915; chebi:80414), C41H58O2, charge 0, SMILES COC(C)(C)CCC(=O)/C(C)=C/C=C/C(C)=C/C=C/C(C)=C/C=C/C=C(C)/C=C/C=C(C)/C=C/C=C(\C)CCC=C(C)C

The same reaction in each source database:
- KEGG: R.g.-Keto I <=> R.g.-Keto III
- ModelSEED: R.g.-Keto I = R.g.-Keto III

Names: R07847

Source identifiers: KEGG R07847, ModelSEED rxn07638
MetaNetX MNXR111431
